Possible Homo sapiens genes, matched automatically to the figure's text: FADD, TRADD, TRAF2, C2, ATG12, AMBRA1, UVRAG
Possible Mus musculus genes, matched automatically to the figure's text: Fadd, Tradd, Traf2, C2, Atg12, Ambra1, Uvrag

Caption: The mechanisms underlying apoptosis, necrosis, and autophagy. In the mitochondrial pathway of necrosis, intracellular and extracellular Ca2+, alkaline pH, and ROS can stimulate the opening of the MPTP (composed of the voltage-dependent anion channel, adenine nuclear translocator [ANT], and cyclin D). Oxidative phosphorylation leads to the cessation of ATP production and destruction of the cell membrane, leading to necrosis. This process can also lead to apoptosis. When the death receptor pathway is triggered, the binding of TNF to TNFR1 leads to exposure of the cytoplasmic death domain of TNFR1, which in turn leads to the recruitment of TRADD. It provides a scaffold for the assembly of complex I (TNFR1, TRADD, RIP1, TRAF2, and cIAP1/2) on the plasma membrane. The complex can promote the formation of complex II (FADD, TRADD, RIP1/3, and TRAF2) under certain conditions. Complex II can mediate the recruitment and activation of caspase-1/2/8, and then activate the downstream caspase-3/6/7. These caspase proteins can destroy DNA in the nucleus, and lead to the destruction of a large number of plasma and cell membranes, thereby leading to necrosis. The activation of caspase proteins, especially caspase-3, is the key factor for triggering apoptosis. DDR induced by various factors leads to the formation of ATGs, such as ATG5 and Beclin-1. ATG5 mediates the formation of the autophagosome through the formation of ATG5–ATG1–ATG16L, while Beclin-1 mediates the formation of the autophagosome through the formation of complex I (composed of Beclin-1, PtdIns3KC3, Vps15, Bakor, and Ambra1) and complex II (composed of Beclin-1, PtdIns3KC3, Vps15, Bakor, and UVRAG), which mediate the formation of autophagosomes, eventually leading to autophagy. The process of apoptosis also depends on the formation of ATGs. ATGs: Autophagy-related proteins; cIAP1/2: Cellular inhibitors of apoptosis 1/2; DDR: DNA damage response; FADD: Fas-associated via death domain; MPTP: Mitochondrial permeability transition pore; PtdIns3KC3: Phosphatidylinositol 3-kinase; ROS: Reactive oxygen species; TNF: Tumor necrosis factor; TNFR1: TNF receptor1; TRADD: TNF-receptor-associated death domain; TRAF2: TNF-related apoptosis-inducing ligand receptors.
Paper: Molecular mechanism and therapeutic targeting of necrosis, apoptosis, pyroptosis, and autophagy in cardiovascular disease. Pan Li, et al. Chin Med J (Engl). 2021 Nov 20;134(22):2647-2655. PMC8631411, F1
Pathway figure: Molecular mechanism and therapeutic targeting of necrosis, apoptosis, pyroptosis, and autophagy in cardiovascular disease
